YPT52 (SGD:S000001722)
GO-CAM causal activity model. Organism: Saccharomyces cerevisiae S288C.

Annotated activities:
- YPT52 has GTPase activity [PMID 8163546]
- YPT52 acts in endocytosis [PMID 8163546]
- YPT52 acts in protein localization to endosome [PMID 23264632]
- YPT52 acts in multivesicular body assembly [PMID 22748138]
- YPT52 acts in protein targeting to vacuole [PMID 8163546]
- YPT52 acts in late endosome to vacuole transport via multivesicular body sorting pathway [PMID 22748138]
- YPT52 acts in Golgi to endosome transport [PMID 22748138]
Other statements:
- YPT52 (located in fungal-type vacuole membrane) [PMID 26928762]
- YPT52 (located in late endosome) [PMID 11872141]